L-valine biosynthesis in Paraburkholderia phymatum (strain DSM 17167 / CIP 108236 / LMG 21445 / STM815) (Burkholderia phymatum)

Class: Amino-acid biosynthesis

Sub-pathway: L-valine from pyruvate
Step 2 of 4: Ketol-acid reductoisomerase (NADP(+)), gene ilvC (Bphy_2020), UniProt B2JDN9, EC 1.1.1.86
  (2R)-2,3-dihydroxy-3-methylbutanoate + NADP(+) = (2S)-2-acetolactate + NADPH + H(+) [RHEA:22068]
  (2R,3R)-2,3-dihydroxy-3-methylpentanoate + NADP(+) = (S)-2-ethyl-2-hydroxy-3-oxobutanoate + NADPH + H(+) [RHEA:13493]
  Cofactors: Mg(2+)
  Evidence for the pathway: by sequence model
